Phosphatidylcholine Biosynthesis PC(9D3/9D5) (SMP0030272, PW031154)

Organism: Homo sapiens
Category: Metabolite Pathway / Metabolic

Description
Phosphatidylcholines (PC) are a class of phospholipids that incorporate a phosphocholine headgroup into a diacylglycerol backbone. They are the most abundant phospholipid in eukaryotic cell membranes and has both structural and signalling roles. In eukaryotes, there exist two phosphatidylcholine biosynthesis pathways: the Kennedy pathway and the methylation pathway. The Kennedy pathway begins with the direct phosphorylation of free choline into phosphocholine followed by conversion into CDP-choline and subsequently phosphatidylcholine. It is the major synthesis route in animals. The methylation pathway involves the 3 successive methylations of phosphatidylethanolamine to form phosphatidylcholine. The first reaction of the Kennedy pathway involves the cytosol-localized enzyme choline/ethanolamine kinase catalyzing the conversion of choline into phosphocholine. Second, choline-phosphate cytidylyltransferase, localized to the endoplasmic reticulum membrane, catalyzes the conversion of phosphocholine to CDP-choline. Last, choline/ethanolaminephosphotransferase catalyzes phosphatidylcholine biosynthesis from CDP-choline. It requires either magnesium or manganese ions as cofactors. A parallel Kennedy pathway forms phosphatidylethanolamine from ethanolamine - the only difference being a different enzyme, ethanolamine-phosphate cytidylyltransferase, catalyzing the second step. Phosphatidylethanolamine is also synthesized from phosphatidylserine in the mitochondrial membrane by phosphatidylserine decarboxylase. Phosphatidylethanolamine funnels into the methylation pathway in which phosphatidylethanolamine N-methyltransferase (PEMT) then catalyzes three sequential N-methylation steps to convert phosphatidylethanolamine to phosphatidylcholine. PEMT uses S-adenosyl-L-methionine as a methyl donor.

Proteins
Phosphatidylethanolamine N-methyltransferase (PEMT, Q9UBM1); Phosphatidylserine decarboxylase proenzyme (PISD, Q9UG56); Ethanolamine-phosphate cytidylyltransferase (PCYT2, Q99447); Choline/ethanolaminephosphotransferase 1 (CEPT1, Q9Y6K0); Choline kinase alpha (CHKA, P35790); Choline-phosphate cytidylyltransferase A (PCYT1A, P49585)

Metabolites
Adenosine diphosphate; Adenosine triphosphate; CDP-Choline; CDP-Ethanolamine; Carbon dioxide; Choline; Cytidine monophosphate; Cytidine triphosphate; DG(9D3/9D5/0:0); Ethanolamine; Hydrogen Ion; O-Phosphoethanolamine; PC(9D3/9D5); PE(9D3/9D5); PE-NMe(9D3/9D5); PE-NMe2(9D3/9D5); PS(9D3/9D5); Phosphorylcholine; Pyrophosphate; S-Adenosylhomocysteine; S-Adenosylmethionine

Reactions and transport
1. PS(9D3/9D5) => PE(9D3/9D5) + Carbon dioxide; enzyme: Phosphatidylserine decarboxylase proenzyme (PISD)
2. PE(9D3/9D5) + S-Adenosylmethionine => S-Adenosylhomocysteine + PE-NMe(9D3/9D5); enzyme: Phosphatidylethanolamine N-methyltransferase (PEMT)
3. PE-NMe(9D3/9D5) + S-Adenosylmethionine => S-Adenosylhomocysteine + PE-NMe2(9D3/9D5); enzyme: Phosphatidylethanolamine N-methyltransferase (PEMT); EC 2.1.1.71
4. PE-NMe2(9D3/9D5) + S-Adenosylmethionine => S-Adenosylhomocysteine + PC(9D3/9D5); enzyme: Phosphatidylethanolamine N-methyltransferase (PEMT); EC 2.1.1.71
5. Ethanolamine + Adenosine triphosphate => Adenosine diphosphate + Hydrogen Ion + O-Phosphoethanolamine; enzyme: Choline kinase alpha (CHKA); EC 2.7.1.82
6. Cytidine triphosphate + O-Phosphoethanolamine => CDP-Ethanolamine + Pyrophosphate; enzyme: Ethanolamine-phosphate cytidylyltransferase (PCYT2); EC 2.7.7.14
7. CDP-Ethanolamine + DG(9D3/9D5/0:0) => Cytidine monophosphate + PE(9D3/9D5); enzyme: Choline/ethanolaminephosphotransferase 1 (CEPT1)
8. Choline + Adenosine triphosphate => Adenosine diphosphate + Phosphorylcholine; enzyme: Choline kinase alpha (CHKA)
9. Cytidine triphosphate + Phosphorylcholine => CDP-Choline + Pyrophosphate; enzyme: Choline-phosphate cytidylyltransferase A (PCYT1A); EC 2.7.7.15
10. DG(9D3/9D5/0:0) + CDP-Choline => Cytidine monophosphate + Hydrogen Ion + PC(9D3/9D5); enzyme: Choline/ethanolaminephosphotransferase 1 (CEPT1)

References
PMID 19915674, PMID 22791820, PMID 10893425, PMID 24387990, PMID 24387991, PMID 7918629, PMID 9083101, PMID 14702039